Genome-wide mutational spectra analysis reveals significant cancer-specific heterogeneity
Genome-wide mutational spectra analysis reveals significant cancer-specific heterogeneity. Hua Tan, et al. Sci Rep. 2015;5:12566. PMC4515826, F7

(a) large intestine cancer; (b) lung cancer; (c) endometrial cancer. Each gene pair with exclusive pattern implies that related genes tend to participate in the same cell signaling pathway (see text). The statistical analysis recapitulated the well-known gene network modules, such as the KRAS/BRAF in colon cancer, EGFR/KRAS/TP53 in lung cancer, and TP53/PTEN in endometrium. Refer to for the exclusive gene pairs detected in other cancers.

Text mining of the figure suggests these Homo sapiens genes: PTEN, LRP2, ATM, NF2, NEFH, MUC4, COL22A1, CNTNAP2, PRDM9, OBSCN, ZNF536, FBXW7, MACF1, BRAF, TTN, CTNNB1, ZNF804A, MLH1, CSMD3, KDM5A, NAV3, PPP2R1A, CTCF, PKHD1, PIK3CA, TP53, CDH1, HYDIN, DNAH8, KRAS, DNAH10, MUC2, RIMS2, FAT2, CREBBP, VHL, ZFHX3, KIT, ZIM2, HMCN1, MTOR, HCN1, RYR2, DNAH11, CARD11, EPHA3, USH2A, RYR1, LRP1B, LRP1, CUBN, BCOR, KEAP1
